Organism: Homo sapiens

Regulation collected from pathway and interaction resources:
1. GATA3 (Trans-acting T-cell-specific transcription factor GATA-3) induces transcription of [this gene product] [HTRI, HTRIdb, DoRothEA confidence D; PMID 19559773]
2. TP63 (Tumor protein 63) induces transcription of [this gene product] [HTRI, HTRIdb, DoRothEA confidence D; PMID 17521434]
3. Small molecules without a cited paper, each acts on [this gene product]: 2733526 [CancerDrugsDB]

Target: LRMDA
Identifier: Q9H2I8
Protein name: Leucine-rich melanocyte differentiation-associated protein